Reaction: L-alanine (MNXM1105732) [side 1] + Na(+) (MNXM27) [side 1] + L-tyrosine (MNXM76) [side 2] = L-alanine (MNXM1105732) [side 2] + Na(+) (MNXM27) [side 2] + L-tyrosine (MNXM76) [side 1]
Mass and charge balanced. Transport between compartments.

The same reaction in each source database:
- BiGG: L-Alanine [cytosol] + Sodium [cytosol] + L-Tyrosine [extracellular] = L-Tyrosine [cytosol] + L-Alanine [extracellular] + Sodium [extracellular]
- VMH: Sodium [extracellular] + L-alanine [extracellular] + L-tyrosine [cytosol] => Sodium [cytosol] + L-alanine [cytosol] + L-tyrosine [extracellular]

Names: Y+LAT2 Utilized transport

Source identifiers: BiGG r1693, VMH r1693
MetaNetX MNXR105633
